A mathematical model (Homo sapiens)

Compartments: Homo sapiens, Cell, Mitochondrial Matrix; Homo sapiens, Cell, Cytoplasm; Homo sapiens; Homo sapiens, Cell, Mitochondrion; Homo sapiens, Blood Vessel; Homo sapiens, Liver, Cell; Homo sapiens, Cell Membrane

Species
- Adenosine triphosphate [Homo sapiens, Cell, Mitochondrial Matrix]: symbol Compound414; initial 1; HMDB HMDB0000538; KEGG C00002; PubChem 5957; CHEBI:15422; cas 56-65-5
- Ammonia [Homo sapiens, Cell, Mitochondrial Matrix]: symbol Compound35; initial 1; HMDB HMDB0000051; KEGG C00014; PubChem 222; CHEBI:16134; cas 7664-41-7
- Carbon dioxide [Homo sapiens, Cell, Mitochondrial Matrix]: symbol Compound1316; initial 1; HMDB HMDB0001967; KEGG C00011; PubChem 280; CHEBI:16526; cas 124-38-9
- Water [Homo sapiens, Cell, Mitochondrial Matrix]: symbol Compound1420; initial 1; HMDB HMDB0002111; KEGG C00001; PubChem 962; CHEBI:15377; cas 7732-18-5
- Adenosine diphosphate [Homo sapiens, Cell, Mitochondrial Matrix]: symbol Compound1034; initial 1; HMDB HMDB0001341; KEGG C00008; PubChem 6022; CHEBI:16761; cas 58-64-0
- Phosphoric acid [Homo sapiens, Cell, Mitochondrial Matrix]: symbol Compound1441; initial 1; HMDB HMDB0002142; KEGG C00009; PubChem 1004; CHEBI:26078; cas 7664-38-2
- Carbamoyl phosphate [Homo sapiens, Cell, Mitochondrial Matrix]: symbol Compound862; initial 1; HMDB HMDB0001096; KEGG C00169; PubChem 278; CHEBI:17672; cas 590-55-6
- Carbamoyl-phosphate synthase [ammonia], mitochondrial [Homo sapiens, Cell, Mitochondrial Matrix]: symbol ProteinComplex112; initial 1; UniProt P31327 CPS1
- Carbamoyl-phosphate synthase [ammonia], mitochondrial [Homo sapiens, Cell, Mitochondrial Matrix]: symbol Protein352; initial 1; UniProt P31327 CPS1
- L-Lysine [Homo sapiens, Cell, Mitochondrial Matrix]: symbol Compound118; initial 1; HMDB HMDB0000182; KEGG C00047; PubChem 5962; CHEBI:18019; cas 56-87-1
- Homocitrulline [Homo sapiens, Cell, Mitochondrial Matrix]: symbol Compound535; initial 1; HMDB HMDB0000679; KEGG C02427; PubChem 65072; CHEBI:17443; cas 1190-49-4
- Phosphate [Homo sapiens, Cell, Mitochondrial Matrix]: symbol Compound1104; initial 1; HMDB HMDB0001429; KEGG C00009; PubChem 1061; CHEBI:18367; cas 14265-44-2
- Ornithine carbamoyltransferase, mitochondrial [Homo sapiens, Cell, Mitochondrial Matrix]: symbol ProteinComplex117; initial 1; UniProt P00480 OTC
- Ornithine carbamoyltransferase, mitochondrial [Homo sapiens, Cell, Mitochondrial Matrix]: symbol Protein870; initial 1; UniProt P00480 OTC
- L-Aspartic acid [Homo sapiens, Cell, Cytoplasm]: symbol Compound123; initial 1; HMDB HMDB0000191; KEGG C00049; PubChem 44367445; CHEBI:17053; cas 56-84-8
- Homoargininosuccinic acid [Homo sapiens, Cell, Cytoplasm]: symbol Compound118501; initial 1
- Adenosine monophosphate [Homo sapiens, Cell, Cytoplasm]: symbol Compound32; initial 1; HMDB HMDB0000045; KEGG C00020; PubChem 6083; CHEBI:16027; cas 61-19-8
- Pyrophosphate [Homo sapiens, Cell, Cytoplasm]: symbol Compound170; initial 1; HMDB HMDB0000250; KEGG C00013; PubChem 644102; CHEBI:18361; cas 14000-31-8
- ATP [Homo sapiens, Cell, Cytoplasm]: symbol ElementCollection629; initial 1
- Argininosuccinate synthase [Homo sapiens, Cell, Cytoplasm]: symbol ProteinComplex11; initial 1; UniProt P00966 ASS1
- Argininosuccinate synthase [Homo sapiens, Cell, Cytoplasm]: symbol Protein622; initial 1; UniProt P00966 ASS1
- Fumaric acid [Homo sapiens, Cell, Cytoplasm]: symbol Compound88; initial 1; HMDB HMDB0000134; KEGG C00122; PubChem 21883788; CHEBI:18012; cas 110-17-8
- Homo-L-arginine [Homo sapiens, Cell, Cytoplasm]: symbol Compound527; initial 1; HMDB HMDB0000670; KEGG C01924; PubChem 9085; CHEBI:27747; cas 156-86-5
- Argininosuccinate lyase [Homo sapiens, Cell, Cytoplasm]: symbol ProteinComplex17; initial 1; UniProt P04424 ASL
- Argininosuccinate lyase [Homo sapiens, Cell, Cytoplasm]: symbol Protein661; initial 1; UniProt P04424 ASL
- Urea [Homo sapiens, Cell, Cytoplasm]: symbol Compound200; initial 1; HMDB HMDB0000294; KEGG C00086; PubChem 1176; CHEBI:16199; cas 57-13-6
- Arginase-1 [Homo sapiens, Cell, Cytoplasm]: symbol ProteinComplex123; initial 1; UniProt P05089 ARG1
- Arginase-1 [Homo sapiens, Cell, Cytoplasm]: symbol Protein292; initial 1; UniProt P05089 ARG1
- Manganese [Homo sapiens, Cell, Cytoplasm]: symbol Compound1027; initial 1; HMDB HMDB0001333; KEGG C19610; PubChem 27854; CHEBI:29035; cas 16397-91-4
- L-Arginine [Homo sapiens]: symbol Compound396; initial 1; HMDB HMDB0000517; KEGG C00062; PubChem 28782; CHEBI:16467; cas 74-79-3
- Ornithine [Homo sapiens]: symbol Compound140; initial 1; HMDB HMDB0000214; KEGG C00077; PubChem 6262; CHEBI:15729; cas 70-26-8
- Glycine amidinotransferase, mitochondrial [Homo sapiens]: symbol ProteinComplex148; initial 1; UniProt P50440 GATM
- Glycine amidinotransferase, mitochondrial [Homo sapiens]: symbol Protein447; initial 1; UniProt P50440 GATM
- OATP4C1 [Homo sapiens, Cell Membrane]: symbol ProteinComplex19632; initial 1; UniProt Q6ZQN7 SLCO4C1
- Solute carrier organic anion transporter family member 4C1 [Homo sapiens, Cell Membrane]: symbol Protein3393; initial 1; UniProt Q6ZQN7 SLCO4C1

Reactions
1. 2 Adenosine triphosphate + Ammonia + Carbon dioxide + Water → 2 Adenosine diphosphate + Carbamoyl phosphate + Phosphoric acid (biochemical reaction): 2 Adenosine triphosphate [Homo sapiens, Cell, Mitochondrial Matrix] + Ammonia [Homo sapiens, Cell, Mitochondrial Matrix] + Carbon dioxide [Homo sapiens, Cell, Mitochondrial Matrix] + Water [Homo sapiens, Cell, Mitochondrial Matrix] => 2 Adenosine diphosphate [Homo sapiens, Cell, Mitochondrial Matrix] + Phosphoric acid [Homo sapiens, Cell, Mitochondrial Matrix] + Carbamoyl phosphate [Homo sapiens, Cell, Mitochondrial Matrix]
   enzymatic catalyst: Carbamoyl-phosphate synthase [ammonia], mitochondrial [Homo sapiens, Cell, Mitochondrial Matrix] (ProteinComplex112)
2. Carbamoyl phosphate + L-Lysine → Homocitrulline + Phosphate (biochemical reaction): Carbamoyl phosphate [Homo sapiens, Cell, Mitochondrial Matrix] + L-Lysine [Homo sapiens, Cell, Mitochondrial Matrix] => Homocitrulline [Homo sapiens, Cell, Mitochondrial Matrix] + Phosphate [Homo sapiens, Cell, Mitochondrial Matrix]
   enzymatic catalyst: Ornithine carbamoyltransferase, mitochondrial [Homo sapiens, Cell, Mitochondrial Matrix] (ProteinComplex117)
3. ATP + Homocitrulline + L-Aspartic acid → Adenosine monophosphate + Homoargininosuccinic acid + Pyrophosphate (biochemical reaction): Homocitrulline [Homo sapiens, Cell, Mitochondrial Matrix] + L-Aspartic acid [Homo sapiens, Cell, Cytoplasm] + ATP [Homo sapiens, Cell, Cytoplasm] => Homoargininosuccinic acid [Homo sapiens, Cell, Cytoplasm] + Adenosine monophosphate [Homo sapiens, Cell, Cytoplasm] + Pyrophosphate [Homo sapiens, Cell, Cytoplasm]
   enzymatic catalyst: Argininosuccinate synthase [Homo sapiens, Cell, Cytoplasm] (ProteinComplex11)
4. Homoargininosuccinic acid → Fumaric acid + Homo-L-arginine (biochemical reaction): Homoargininosuccinic acid [Homo sapiens, Cell, Cytoplasm] => Fumaric acid [Homo sapiens, Cell, Cytoplasm] + Homo-L-arginine [Homo sapiens, Cell, Cytoplasm]
   enzymatic catalyst: Argininosuccinate lyase [Homo sapiens, Cell, Cytoplasm] (ProteinComplex17)
5. Homo-L-arginine + Water → L-Lysine + Urea (biochemical reaction): Homo-L-arginine [Homo sapiens, Cell, Cytoplasm] + Water [Homo sapiens, Cell, Mitochondrial Matrix] => Urea [Homo sapiens, Cell, Cytoplasm] + L-Lysine [Homo sapiens, Cell, Mitochondrial Matrix]
   enzymatic catalyst: Arginase-1 [Homo sapiens, Cell, Cytoplasm] (ProteinComplex123)
6. L-Arginine + L-Lysine → Homo-L-arginine + Ornithine (biochemical reaction): L-Lysine [Homo sapiens, Cell, Mitochondrial Matrix] + L-Arginine [Homo sapiens] => Homo-L-arginine [Homo sapiens, Cell, Cytoplasm] + Ornithine [Homo sapiens]
   enzymatic catalyst: Glycine amidinotransferase, mitochondrial [Homo sapiens] (ProteinComplex148)
7. Ammonia (→) Transport: Homo sapiens, Cell, Mitochondrion to Homo sapiens, Blood Vessel (transport): Ammonia [Homo sapiens, Cell, Mitochondrial Matrix] => Ammonia [Homo sapiens, Cell, Mitochondrial Matrix]
8. Homo-L-arginine (→) Transport: Homo sapiens, Liver, Cell to Homo sapiens, Blood Vessel (transport): Homo-L-arginine [Homo sapiens, Cell, Cytoplasm] => Homo-L-arginine [Homo sapiens, Cell, Cytoplasm]
   modifier: OATP4C1 [Homo sapiens, Cell Membrane]

This is Pathway144250 (SBML model, repository BIOIN401/Project14-T2PW).

Organism: Homo sapiens